vanadium pentoxide
Rattus norvegicus, Comparative Toxicogenomics Database, MeSH C066075

Vanadium pentoxide results in increased expression of mRNA:
- Pdgfa, Pdgfb, Pdgfc, Pdgfra, Spp1 (PMID 17134509)

Vanadium pentoxide results in increased expression of protein:
- Slc11a2, Tf (PMID 19646462)
- Cxcl1 (PMID 9707512)

Vanadium pentoxide results in increased activity of protein:
- Casp3, Casp9 (PMID 19646462)

Interactions in context:
- PRKCD mutant form inhibits the reaction [vanadium pentoxide results in increased activity of CASP3 protein] (PMID 19646462)
- vanadium pentoxide results in increased cleavage of and results in increased activity of PRKCD protein (PMID 19646462)
